Caption: Photosynthesis-antenna proteins-related gene expression in wucai leaves influenced by LT and HT based on the KEGG pathway analysis. Red, green, and blue represent the upregulated, downregulated, and nonregulated genes
Paper: Transcriptional profiling reveals changes in gene regulation and signaling transduction pathways during temperature stress in wucai (Brassica campestris L.). Lingyun Yuan, et al. BMC Genomics. 2021;22:687. PMC8456696, F9
Pathway figure: Transcriptional profiling reveals changes in gene regulation and signaling transduction pathways during temperature stress in wucai (Brassica campestris L.)
